LP2006 biosynthetic gene cluster from Nocardiopsis alba DSM 43377 (MIBiG BGC0001655)

Organism: Nocardiopsis alba DSM 43377 (NCBI taxon 1245473)
Biosynthetic class: ribosomal, RiPP
Locus: NZ_ANAC01000010.1, positions 360089-365660
Annotation: completeness unknown, quality questionable.

Compounds
- LP2006: C88H121N27O24S2, 2003.8519 Da; SMILES CC(C)[C@H]1C(=O)N[C@H](C(=O)N[C@H](C(=O)N[C@@H](CSSC[C@@H](C(=O)N1)NC(=O)[C@H](CO)NC(=O)[C@H](CC2=CNC3=CC=CC=C32)NC(=O)[C@H](CC(=O)O)NC(=O)[C@H](CC(=O)N)NC(=O)[C@@H]4CCC(=O)NCC(=O)N[C@H](C(=O)N5CCC[C@H]5C(=O)N[C@H](C(=O)N[C@H](C(=O)NCC(=O)N[C@H](C(=O)N4)CC6=CC=CC=C6)CC7=CNC8=CC=CC=C87)CC(=O)N)CCCNC(=N)N)C(=O)O)C(C)C)CCCNC(=N)N; database ids pubchem:124080863

Genes, in cluster order
- D451_RS27835 (WP_014911574.1): lasso RiPP family leader peptide-containing protein
- D451_RS0108905 (WP_017534152.1): asparagine synthase-related protein. predicted role: biosynthetic; domains Asn_synthase
- D451_RS0108910 (WP_014908438.1): lasso peptide biosynthesis PqqD family chaperone. predicted role: biosynthetic, additional; domains Stand_Alone_Lasso_RRE, PF05402
- D451_RS0108915 (WP_026124932.1): lasso peptide biosynthesis B2 protein. predicted role: biosynthetic; domains PF13471
- D451_RS0108920 (WP_020379946.1): MauE/DoxX family redox-associated membrane protein
- D451_RS0108925 (WP_202421642.1): ATP-binding cassette domain-containing protein. predicted role: transport
- D451_RS0108930 (WP_036567929.1): ABC transporter permease. predicted role: transport

References: PMID 28244986